Curated lipid reactions of one Homo sapiens enzyme (SwissLipids):

- 17beta-hydroxy-5alpha-androstan-3-one + NADPH + H(+) => 5alpha-androstane-3alpha,17beta-diol + NADP(+) [RHEA:42118]
- 17beta-hydroxy-5alpha-androstan-3-one + NADH + H(+) => 5alpha-androstane-3alpha,17beta-diol + NAD(+) [RHEA:42006]
- estrone + NADPH + H(+) => 17beta-estradiol + NADP(+) [RHEA:24618]
- estrone + NADH + H(+) => 17beta-estradiol + NAD(+) [RHEA:24614]
- progesterone + NADPH + H(+) => (20S)-hydroxypregn-4-en-3-one + NADP(+) [RHEA:42114]
- progesterone + NADH + H(+) => (20S)-hydroxypregn-4-en-3-one + NAD(+) [RHEA:42110]
- androst-4-ene-3,17-dione + NADPH + H(+) => testosterone + NADP(+) [RHEA:14983]
- androst-4-ene-3,17-dione + NADH + H(+) => testosterone + NAD(+) [RHEA:14931]
- NADP+ + testosterone => NADPH + H+ + androstenedione [RHEA:14982]
- testosterone + NAD+ => H+ + NADH + androstenedione [RHEA:14930]
- 17beta-estradiol + NADP+ => estrone + H+ + NADPH [RHEA:24617]
- 17beta-estradiol + NAD+ => NADH + estrone + H+ [RHEA:24613]
- (20S)-20-hydroxypregn-4-en-3-one + NADP+ => NADPH + H+ + progesterone [RHEA:42113]
- NAD+ + (20S)-20-hydroxypregn-4-en-3-one => progesterone + H+ + NADH [RHEA:42109]
- H+ + NADPH + prostaglandin D2-ethanolamide => 11beta-prostaglandin F2-ethanolamine + NADP+ [RHEA:45309]
- H+ + NADPH + Prostaglandin D2 => 11beta-prostaglandin F2 + NADP+ [RHEA:45317]
- 5alpha-androstane-3alpha,17beta-diol + NADP(+) => androsterone + NADPH + H(+) [RHEA:42158]
- 17beta-hydroxy-5alpha-androstan-3-one + NADPH + H(+) => 5alpha-androstane-3beta,17beta-diol + NADP(+) [RHEA:16299]
- 9-cis-retinal + NADPH + H(+) => 9-cis-retinol + NADP(+) [RHEA:54918]
- prostaglandin H2 + NADPH + H(+) => prostaglandin F2alpha + NADP(+) [RHEA:45314]
- 5alpha-androstane-3alpha,17beta-diol + NAD(+) => 3alpha-hydroxy-5alpha-androstan-17-one + H(+) + NADH [RHEA:42125]

Together, these records describe AKR1C3 (Aldo-keto reductase family 1 member C3, P42330), Homo sapiens.